Betadex (cpd09394) in ModelSEED biochemistry

formula C42H70O35, charge 0, mass 1134.0; SMILES OC[C@H]1O[C@@H]2O[C@H]3[C@H](O)[C@@H](O)[C@@H](O[C@H]4[C@H](O)[C@@H](O)[C@@H](O[C@H]5[C@H](O)[C@@H](O)[C@@H](O[C@H]6[C@H](O)[C@@H](O)[C@@H](O[C@H]7[C@H](O)[C@@H](O)[C@@H](O[C@H]8[C@H](O)[C@@H](O)[C@@H](O[C@H]1[C@H](O)[C@@H]2O)O[C@@H]8CO)O[C@@H]7CO)O[C@@H]6CO)O[C@@H]5CO)O[C@@H]4CO)O[C@@H]3CO; InChIKey WHGYBXFWUBPSRW-LUOSRCAOSA-N

Synonyms: b-cyclodextrin; beta-cyclodextrin; cycloheptaamylose; cycloheptaglucan; cycloheptaglucosan; cycloheptapentylose; cyclomaltoheptaose; kleptose

KEGG C13183; MetaCyc CPD-3781

Formed in:
- Betadex [outside] <=> Betadex [inside] (rxn29414)
- H+ [outside] + Betadex [outside] <=> H+ [inside] + Betadex [inside] (rxn29583)
- H2O [inside] + ATP [inside] + Betadex [outside] => ADP [inside] + Phosphate [inside] + H+ [inside] + Betadex [inside] (rxn29752)
- H+ [inside] + Betadex [outside] <=> H+ [outside] + Betadex [inside] (rxn29834)